a globoside Gb3Cer + UDP-alpha-D-galactose = a globoside GalGb3Cer + UDP + H(+)
Rhea reaction RHEA:56740

Left side:
- a globoside Gb3Cer [α-D-galactosyl-(1→4)-β-D-galactosyl-(1→4)-β-D-glucosyl-(1↔1)-ceramide]: CHEBI:88154; formula C22H37NO18R2, charge 0; SMILES *C(=O)N[C@@H](CO[C@@H]1O[C@H](CO)[C@@H](O[C@@H]2O[C@H](CO)[C@H](O[C@H]3O[C@H](CO)[C@H](O)[C@H](O)[C@H]3O)[C@H](O)[C@H]2O)[C@H](O)[C@H]1O)[C@@H](*)O
- UDP-alpha-D-galactose [UDP-α-D-galactose(2−)]: CHEBI:66914; formula C15H22N2O17P2, charge -2; SMILES O=c1ccn([C@@H]2O[C@H](COP(=O)([O-])OP(=O)([O-])O[C@H]3O[C@H](CO)[C@H](O)[C@H](O)[C@H]3O)[C@@H](O)[C@H]2O)c(=O)[nH]1
Right side:
- a globoside GalGb3Cer [α-D-Gal-(1→3)-α-D-Gal-(1→4)-β-D-Gal-(1→4)-β-D-Glc-(1↔1')-Cer]: CHEBI:140743; formula C28H47NO23R2, charge 0; SMILES [1*][C@@H](O)[C@H](CO[C@@H]1O[C@H](CO)[C@@H](O[C@@H]2O[C@H](CO)[C@H](O[C@H]3O[C@H](CO)[C@H](O)[C@H](O[C@H]4O[C@H](CO)[C@H](O)[C@H](O)[C@H]4O)[C@H]3O)[C@H](O)[C@H]2O)[C@H](O)[C@H]1O)NC([2*])=O
- UDP [UDP(3−)]: CHEBI:58223; formula C9H11N2O12P2, charge -3; SMILES O=c1ccn([C@@H]2O[C@H](COP(=O)([O-])OP(=O)([O-])[O-])[C@@H](O)[C@H]2O)c(=O)[nH]1
- H(+) [hydron]: CHEBI:15378; formula H, charge 1; SMILES [H+]
Reaction SMILES (left to right): *C(=O)N[C@@H](CO[C@@H]1O[C@H](CO)[C@@H](O[C@@H]2O[C@H](CO)[C@H](O[C@H]3O[C@H](CO)[C@H](O)[C@H](O)[C@H]3O)[C@H](O)[C@H]2O)[C@H](O)[C@H]1O)[C@@H](*)O.O=C1C=CN([C@@H]2O[C@H](COP(=O)([O-])OP(=O)([O-])O[C@H]3O[C@H](CO)[C@H](O)[C@H](O)[C@H]3O)[C@@H](O)[C@H]2O)C(=O)N1>>[1*][C@@H](O)[C@H](CO[C@@H]1O[C@H](CO)[C@@H](O[C@@H]2O[C@H](CO)[C@H](O[C@H]3O[C@H](CO)[C@H](O)[C@H](O[C@H]4O[C@H](CO)[C@H](O)[C@H](O)[C@H]4O)[C@H]3O)[C@H](O)[C@H]2O)[C@H](O)[C@H]1O)NC([2*])=O.O=C1C=CN([C@@H]2O[C@H](COP(=O)([O-])OP(=O)([O-])[O-])[C@@H](O)[C@H]2O)C(=O)N1.[H+]
Status: approved, chemically balanced.
General form of 1 reaction(s):
- a globoside Gb3Cer (d18:1(4E)) + UDP-alpha-D-galactose = a globoside GalGb3Cer (d18:1(4E)) + UDP + H(+) (RHEA:77683)

Enzymes curated in Swiss-Prot (3 proteins, 3 organisms):
- Rattus norvegicus (Rat): A3galt2, Alpha-1,3-galactosyltransferase 2 (A0A4Z3; physiological direction left-to-right; experimental; PMID:10854427)
- Homo sapiens (Human): A3GALT2, Alpha-1,3-galactosyltransferase 2 (U3KPV4; physiological direction left-to-right; by similarity)
- Mus musculus (Mouse): A3galt2, Alpha-1,3-galactosyltransferase 2 (Q3V1N9; physiological direction left-to-right; by similarity)

Literature: PMID:10854427
